Relations of Homo sapiens OS9 in Comparative Toxicogenomics Database, through Pathway Commons
Gene-to-gene relations here were derived automatically, often by joining two papers through a shared chemical. They need not mean that one gene acts on the other.

OS9 has its expression controlled by INS [PMID 28628672].
OS9 has its state changed by ABCB1 [PMID 25728017, 28903495]; ALAD [PMID 16341691, 19515364, 20510440, 28903495, 30025905, 30081045]; ALDH2 [PMID 28212632, 28903495]; BACH1 [PMID 28903495, 36096218]; GCLM [PMID 25728017, 28903495]; GSTT1 [PMID 25728017, 28903495]; HECTD4 [PMID 28212632, 28903495]; MT2A [PMID 22005883, 28903495]; MYL2 [PMID 28212632, 28903495]; SLC11A2 [PMID 25483413, 28903495]; SLC4A7 [PMID 17687451, 28903495]; STIM1 [PMID 24953315, 28903495]; TRPC1 [PMID 24953315, 28903495]; VDR [PMID 19515364, 20692022, 23433214, 28903495].
OS9 is affected by 2,3-dimethoxynaphthalene-1,4-dione [PMID 17547211]; 3-isobutyl-1-methyl-7H-xanthine [PMID 28628672]; Arsenic Trioxide [PMID 17547211]; Gold [PMID 28433809]; L-ascorbic acid [PMID 16443354]; Mercury [PMID 17547211]; Selenium [PMID 19244175]; Vitamin E [PMID 19244175]; acrolein [PMID 32699268, 32845096]; all-trans-retinoic acid [PMID 16443354, 33167477]; alpha-pinene [PMID 32699268]; antimony(0) [PMID 17547211]; benzo[a]pyrene [PMID 27901495]; bisphenol A [PMID 20678512, 26063408, 28628672, 31601247, 34186270, 34947998]; bortezomib [PMID 20977926]; cadmium atom [PMID 17547211]; cadmium dichloride [PMID 17547211]; chromium atom [PMID 17547211]; crocidolite asbestos [PMID 29523930]; dexamethasone [PMID 28628672]; dipotassium bis[mu-tartrato(4-)]diantimonate(2-) trihydrate [PMID 17547211]; glycidyl methacrylate [PMID 36641056]; indometacin [PMID 28628672]; lead(0) [PMID 28903495]; ozone [PMID 32699268, 32845096].
OS9 is affected by poly(ethylene imine) [PMID 28433809]; potassium dichromate [PMID 17547211]; tert-butyl hydroperoxide [PMID 15336504]; thapsigargin [PMID 22378314]; tunicamycin [PMID 22378314]; urethane [PMID 28818685]; valproic acid [PMID 23179753, 25979313, 29154799]; volatile organic compound [PMID 32699268].